APOBEC3G (Homo sapiens): relations recorded in PhosphoSitePlus

APOBEC3G has its phosphorylation controlled by PRKACA [PMID 18836454, 21659520, 25159151].